GMP biosynthesis in Xanthomonas campestris pv. campestris (strain B100)

Class: Purine metabolism

Sub-pathway: GMP from XMP (L-Gln route)
Step 1 of 1: GMP synthase [glutamine-hydrolyzing], gene guaA (xcc-b100_1998), UniProt B0RSB6, EC 6.3.5.2
  XMP + L-glutamine + ATP + H2O = GMP + L-glutamate + AMP + diphosphate + 2 H(+) [RHEA:11680]
  Function: Catalyzes the synthesis of GMP from XMP.
  Evidence for the pathway: by sequence model
